17beta-hydroxy-5alpha-androstan-3-one + NAD(+) = 5alpha-androstan-3,17-dione + NADH + H(+)
Rhea reaction RHEA:41992

Left side:
- 17beta-hydroxy-5alpha-androstan-3-one [17β-hydroxy-5α-androstan-3-one]: CHEBI:16330; formula C19H30O2, charge 0; SMILES C[C@]12CCC(=O)C[C@@H]1CC[C@@H]1[C@@H]2CC[C@]2(C)[C@@H](O)CC[C@@H]12
- NAD(+) [NAD(1−)]: CHEBI:57540; formula C21H26N7O14P2, charge -1; SMILES NC(=O)c1ccc[n+]([C@@H]2O[C@H](COP(=O)([O-])OP(=O)([O-])OC[C@H]3O[C@@H](n4cnc5c(N)ncnc54)[C@H](O)[C@@H]3O)[C@@H](O)[C@H]2O)c1
Right side:
- 5alpha-androstan-3,17-dione [5α-androstane-3,17-dione]: CHEBI:15994; formula C19H28O2, charge 0; SMILES C[C@]12CCC(=O)C[C@@H]1CC[C@@H]1[C@@H]2CC[C@]2(C)C(=O)CC[C@@H]12
- NADH [NADH(2−)]: CHEBI:57945; formula C21H27N7O14P2, charge -2; SMILES NC(=O)C1=CN([C@@H]2O[C@H](COP(=O)([O-])OP(=O)([O-])OC[C@H]3O[C@@H](n4cnc5c(N)ncnc54)[C@H](O)[C@@H]3O)[C@@H](O)[C@H]2O)C=CC1
- H(+) [hydron]: CHEBI:15378; formula H, charge 1; SMILES [H+]
Reaction SMILES (left to right): [H][C@@]12CC[C@]3([H])[C@]([H])(CC[C@]4(C)[C@@H](O)CC[C@@]34[H])[C@@]1(C)CCC(=O)C2.NC(=O)C1=CC=C[N+]([C@@H]2O[C@H](COP(=O)([O-])OP(=O)([O-])OC[C@H]3O[C@@H](N4C=NC5=C4N=CN=C5N)[C@H](O)[C@@H]3O)[C@@H](O)[C@H]2O)=C1>>[H][C@@]12CC[C@]3([H])[C@]([H])(CC[C@]4(C)C(=O)CC[C@@]34[H])[C@@]1(C)CCC(=O)C2.NC(=O)C1=CN([C@@H]2O[C@H](COP(=O)([O-])OP(=O)([O-])OC[C@H]3O[C@@H](N4C=NC5=C4N=CN=C5N)[C@H](O)[C@@H]3O)[C@@H](O)[C@H]2O)C=CC1.[H+]
Status: approved, chemically balanced.
Gene Ontology function: GO:0044594 17-beta-hydroxysteroid dehydrogenase (NAD+) activity
Specific form of: a 17beta-hydroxy steroid + NAD(+) = a 17-oxo steroid + NADH + H(+) (RHEA:81599)

Enzymes curated in Swiss-Prot (17 proteins, 7 organisms):
- Drosophila melanogaster (Fruit fly): scu, 3-hydroxyacyl-CoA dehydrogenase type-2 (O18404; physiological direction left-to-right; experimental; PMID:12917011)
- Homo sapiens (Human): HSD17B2, 17-beta-hydroxysteroid dehydrogenase type 2 (P37059; experimental; PMID:10385431, PMID:11940569, PMID:8099587); HSD17B8, (3R)-3-hydroxyacyl-CoA dehydrogenase (Q92506; physiological direction left-to-right; experimental; PMID:17978863); HSD17B10, 3-hydroxyacyl-CoA dehydrogenase type-2 (Q99714; physiological direction left-to-right; experimental; PMID:12917011); DHRS9, Dehydrogenase/reductase SDR family member 9 (Q9BPW9; experimental; PMID:11294878)
- Mus musculus (Mouse): Hsd17b10, 3-hydroxyacyl-CoA dehydrogenase type-2 (O08756; physiological direction left-to-right; by similarity); Hsd17b8, (3R)-3-hydroxyacyl-CoA dehydrogenase (P50171; physiological direction left-to-right; experimental; PMID:9712896); Hsd17b2, Estradiol 17-beta-dehydrogenase 2 (P51658; by similarity); Dhrs9, Dehydrogenase/reductase SDR family member 9 (Q58NB6; by similarity)
- Bos taurus (Bovine): HSD17B10, 3-hydroxyacyl-CoA dehydrogenase type-2 (O02691; physiological direction left-to-right; by similarity); DHRS9, Dehydrogenase/reductase SDR family member 9 (Q8HYR6; by similarity)
- Canis lupus familiaris (Dog) (Canis familiaris): HSD17B8, (3R)-3-hydroxyacyl-CoA dehydrogenase (Q5TJF5; physiological direction left-to-right; by similarity)
- Rattus norvegicus (Rat): Hsd17b10, 3-hydroxyacyl-CoA dehydrogenase type-2 (O70351; physiological direction left-to-right; by similarity); Hsd17b2, Estradiol 17-beta-dehydrogenase 2 (Q62730; by similarity); Hsd17b8, (3R)-3-hydroxyacyl-CoA dehydrogenase (Q6MGB5; physiological direction left-to-right; by similarity); Dhrs9, Dehydrogenase/reductase SDR family member 9 (Q8VD48; by similarity)
- Sus scrofa (Pig): HSD17B8, (3R)-3-hydroxyacyl-CoA dehydrogenase (Q9XT00; physiological direction left-to-right; by similarity)

Literature: PMID:12917011, PMID:11294878, PMID:17978863
